mRNA, protein, and metabolite induced stress pathway by cyclosporin A
Homo sapiens pathway, WikiPathways WP3953
Classified as: xenobiotic metabolic pathway

Exposure to cyclosporin A triggers a cascade of changes in expression and abundance of various mRNAs, proteins, and metabolites, which can be measured experimentally.

How the pathway is wired (the order is not curated; it follows the arrows of the diagram):
1. KEAP1 -> KEAP1
2. KEAP1 -| Nrf2 (NFE2L2)
3. Nrf2 (NFE2L2) -> ATF4
4. Nrf2 (NFE2L2) -> glutathione reductase RNA
5. Nrf2 (NFE2L2) -> glutamate cysteine ligase catalytic subunit RNA
6. Nrf2 (NFE2L2) -> glutamate cysteine ligase modifier subunit RNA
7. ATF4 -> ATF4
8. ATF4 -> SLC3A2
9. ATF4 -> SLC7A5
10. ATF4 -> SLC1A5
11. SLC3A2 -> SLC3A2
12. SLC7A5 -> SLC7A5
13. SLC1A5 -> SLC1A5
14. SLC1A5 -> L-Isoleucine
15. SLC1A5 -> L-leucine
16. SLC1A5 -> L-tyrosine
17. SLC1A5 -> L-Valine
18. SLC1A5 -> L-tryptophan
19. SLC1A5 -> L-threonine
20. SLC1A5 -> L-alanine
21. SLC1A5 -> L-glutamine
22. SLC1A5 -> L-asparagine
23. glutamate cysteine ligase catalytic subunit RNA -> glutamate cysteine ligase modifier subunit RNA
24. glutamate cysteine ligase modifier subunit RNA -> glutamate cysteine ligase modifier subunit RNA
25. ROS -> KEAP1
26. SLC7A11 -> SLC7A11
27. (SLC3A2, SLC7A11) -> cysteine
28. cysteine -> L-cysteine
29. L-cysteine -> glutamate cysteine ligase modifier subunit RNA
30. (SLC3A2, SLC7A5) -> L-Isoleucine
31. (SLC3A2, SLC7A5) -> L-leucine
32. (SLC3A2, SLC7A5) -> L-tyrosine
33. (SLC3A2, SLC7A5) -> L-Valine
34. (SLC3A2, SLC7A5) -> L-tryptophan
35. Pi -> glutamate cysteine ligase modifier subunit RNA
36. ADP -> glutamate cysteine ligase modifier subunit RNA

Members (7): NFE2L2, SLC3A2, ATF4, SLC7A5, SLC1A5, KEAP1, SLC7A11

Compounds: Pi, L-leucine, ROS, cysteine, L-Isoleucine, L-tyrosine, L-Valine, L-tryptophan, L-threonine, L-alanine, L-glutamine, L-asparagine, ADP, L-cysteine

Notes on components:
- Pi: Assuming this is Phosphate ion
References:
- Wilmes A et al. (2013) Application of integrated transcriptomic, proteomic and metabolomic profiling for the delineation of mechanisms of drug induced cell stress. J Proteomics. PMID 23238060